Reaction: 2 anilinyl (MNXM1133001) + 2 H2O (WATER) = H2O2 (MNXM732620) + 2 aniline (MNXM741)
Mass and charge balanced.

The same reaction in each source database:
- SABIO-RK: H2O2 + 2 Aniline = 2 H2O + 2 Anilino radical

Names: peroxidase
EC numbers: 1.11.1.7 (peroxidase)
Source identifiers: SABIO-RK 11441
MetaNetX MNXR194720
